Ligand: Col6a2
Organism: Mus musculus
Protein name: Collagen alpha-2(VI) chain

Receptors in cell-cell communication lists:
Cd44 (CD44 antigen): listed by CellChatDB v2, LIANA mouse consensus; COLLAGEN signalling; ecm-receptor; KEGG: mmu04512
Gp6 (Platelet glycoprotein VI): listed by CellChatDB v2, LIANA mouse consensus; COLLAGEN signalling; ecm-receptor; KEGG: mmu04512
Itga1 (Integrin alpha-1): listed by Cain 2020, Skelly 2018
Itga1+Itgb1: listed by CellChatDB v2, LIANA mouse consensus; COLLAGEN signalling; ecm-receptor; KEGG: mmu04512
Itga10+Itgb1: listed by CellChatDB v2, LIANA mouse consensus; COLLAGEN signalling; ecm-receptor; KEGG: mmu04512
Itga11+Itgb1: listed by CellChatDB v2, LIANA mouse consensus; COLLAGEN signalling; ecm-receptor; KEGG: mmu04512
Itga2 (Integrin alpha-2): listed by Cain 2020, Skelly 2018
Itga2+Itgb1: listed by CellChatDB v2, LIANA mouse consensus; COLLAGEN signalling; ecm-receptor; KEGG: mmu04512
Itga3+Itgb1: listed by CellChatDB v2, LIANA mouse consensus; COLLAGEN signalling; ecm-receptor; KEGG: mmu04512
Itga9+Itgb1: listed by CellChatDB v2, LIANA mouse consensus; COLLAGEN signalling; ecm-receptor; KEGG: mmu04512
Itgav+Itgb8: listed by CellChatDB v2, LIANA mouse consensus; COLLAGEN signalling; ecm-receptor; KEGG: mmu04512
Itgb1 (Integrin beta-1): listed by Cain 2020, Skelly 2018
Sdc1 (Syndecan-1): listed by CellChatDB v2, LIANA mouse consensus; COLLAGEN signalling; ecm-receptor; KEGG: mmu04512
Sdc4 (Syndecan-4): listed by CellChatDB v2; COLLAGEN signalling; ecm-receptor; KEGG: mmu04512